Phenylalanine metabolism in Nitrosomonas europaea
Subsystem of Canto-Encalada2022-FBA of simultaneous degradation of ammonia and pollutants (BioModels BIOMD0000001061), a genome-scale metabolic model of Nitrosomonas europaea. It holds 2 reactions and 6 genes.
The model assigns no subsystems; reactions are grouped by the KEGG pathway of their KEGG reaction, so a group may be only a fragment of its pathway.

reaction | equation | compartment | EC | gene rule | PMID
PHETA1: Phenylalanine transaminase | 2-Oxoglutarate + L-Phenylalanine <=> L-Glutamate + Phenylpyruvate | cytosol | 2.6.1.1, 2.6.1.5, 2.6.1.57, 2.6.1.9 | ALW85_RS04105 or ALW85_RS09855 or ALW85_RS01775 or ALW85_RS03390 | -
3OXCOAT: 3-oxoadipyl-CoA thiolase | Coenzyme A + 3-Oxoadipyl-CoA => Acetyl-CoA + Succinyl-CoA | cytosol | 2.3.1.16, 2.3.1.174 | ALW85_RS07980 or ALW85_RS11820 | -

Genes: ALW85_RS04105, ALW85_RS09855, ALW85_RS01775, ALW85_RS03390, ALW85_RS07980, ALW85_RS11820